# Stk24 (serine/threonine kinase 24)

Organism: Mus musculus
Source: PhosphoSitePlus regulatory sites

Modified sites with a known effect (1):
- S79 phosphorylation: TVLSQCDsPYVTKYY | domain Pkinase | process: cell motility, induced | PMID 24872548

Protein type: EC 2.7.11.1; KINASE; Kinase, protein; Protein kinase, STE; Protein kinase, Ser/Thr (non-receptor)
UniProt: Q99KH8
